Effect of Oxygen on Glucose Metabolism: Utilization of Lactate in Staphylococcus Aureus as Revealed by In Vivo NMR Studies
Effect of Oxygen on Glucose Metabolism: Utilization of Lactate in Staphylococcus Aureus as Revealed by In Vivo NMR Studies. Maria Teresa Ferreira, et al. PLoS One. 2013;8(3):e58277. PMC3589339, Figure 6

Glycolysis, tricarboxylic acid (TCA) cycle, pyruvate metabolism and pathway for mannitol production are depicted. Production of mannitol by aerobically-grown cells under limiting oxygen and anaerobic glucose metabolism is highlighted in a grey box. The newly proposed pathway for the metabolism of lactate under aerobic conditions is indicated by thick dashed arrows. Anaerobic end-products are shown in dashed boxes. Enzymes involved in pyruvate metabolism and aerobic lactate are shown in grey. LctP, lactate permease SACOL2363; nLDH, NAD+-dependent lactate dehydrogenase; iLDH, NAD+-independent lactate dehydrogenase; PDH, pyruvate dehydrogenase complex; PFL, pyruvate formate-lyase; ALS, α-acetolactate synthase; ADH, alcohol dehydrogenas; PTA, phosphotransacetylase; AK, acetate kinase.
